The Artificial Hydrazide-appended pillar[5]arene Channels (HAPA-C) Family (TC 1.D.30)

Transporter Classification Database family. Class 1: Channels/Pores; subclass 1.D: Non-Ribosomally Synthesized Channels.

Hydrazide-appended pillar[5]arene derivatives have been synthesized (Hu et al., 2012). X-ray crystal structure analysis and 1H NMR studies revealed that the molecules adopt unique tubular conformations. Inserting the molecules into the lipid membranes of vesicles leads to the transport of water through the channels produced by single molecules, as supported by dynamic light scattering and cryo-SEM experiments. The channels exhibit the transport activity at a very low channel to lipid ratio (0.027 mol %), and a water permeability of 8.6 × 10-10 cm s-1 is realized. In addition, like natural water channel proteins, these artificial systems also block the transport of protons (Hu et al., 2012).